Pathway figure: Working model of Beta-elemene-induced senescence of glioma cells
Paper: β-elemene promotes the senescence of glioma cells through regulating YAP-CDK6 signaling. Danlu Yang, et al. Am J Cancer Res. 2021;11(2):370-388. PMC7868755, F10

Caption: Working model of β-elemene-induced senescence of glioma cells. β-elemene treatment inactivates YAP-CDK6 pathway in glioma cells, which may result into typical characteristics of senescent cells, including reduced cell proliferation, hypertrophy morphology, increased level of SA-β-Gal activity, increased expressions of p16, p21, and p53, upregulation of several senescence-associated genes such as IL-1, IL-6, MMP-2, MMP-9, NF-κB, and TNF-α, and downregulation of Lamin B1.
